Mechanism of CSEAE regulated angiogenesis in atherosclerosis by modulating the miR-126/VEGF signalling pathway (Created with BioRender
Caesalpinia sappan L. ethyl acetate extract regulated angiogenesis in atherosclerosis by modulating the miR-126/VEGF signalling pathway. Yue He, et al. Heliyon. 2025 Feb 15;11(3). PMC11808623, F5

The mechanism of CSEAE regulated angiogenesis in atherosclerosis by modulating the miR-126/VEGF signalling pathway (Created with BioRender.com)

Possible Homo sapiens genes, matched automatically to the figure's text: AKT1, MVD, MICE, APOE
